A biosynthetic gene cluster
Organism: Nonomuraea longicatena (NCBI taxon 83682)
Biosynthetic class: other ('Alkaloid')
Locus: FJ031030.1
Annotation: completeness unknown, quality questionable.

Genes, in cluster order
- ACN29699.1 (103 aa, + strand): putative transcriptional regulator
- ACN29700.1 (504 aa, - strand): putative amidase. predicted role: biosynthetic, additional
- ACN29701.1 (282 aa, - strand): integral membrane protein
- ACN29702.1 (306 aa, + strand): putative threonine synthase. predicted role: biosynthetic, additional; domains PALP
- ACN29703.1 (799 aa, - strand): ATP-dependent RNA helicase
- ACN29704.1 (105 aa, - strand): putative ArsR family transcriptional regulator
- ACN29705.1 (387 aa, + strand): putative transmembrane efflux protein. predicted role: transport
- ACN29706.1 (277 aa, - strand): putative integral membrane lipid kinase
- nokH (ACN29707.1; 268 aa, - strand): putative nucleoside-diphosphate-sugar epimerase. predicted role: other
- ACN29708.1 (300 aa, + strand): putative transcriptional regulator. predicted role: regulatory
- ACN29709.1 (172 aa, + strand): secreted protein
- ACN29710.1 (215 aa, + strand): lipoate-protein ligase B
- nokI (ACN29711.1; 282 aa, - strand): dTDP-dihydrostreptose synthase. predicted role: biosynthetic, additional; domain order NAD_binding_4
- nokG (ACN29712.1; 309 aa, - strand): dTDP-glucose 4,6-dehydratase. predicted role: biosynthetic, additional; domain order NAD_binding_4
- nokF (ACN29713.1; 354 aa, - strand): glucose-1-phosphate thymidylyltransferase. predicted role: biosynthetic, additional; domains NTP_transf_3
- nokK (ACN29714.1; 285 aa, - strand): carboxylate O-methyltransferase. predicted role: biosynthetic, additional; domain order oMT
- nokP (ACN29715.1; 398 aa, - strand): cytochrome P450 hydroxylase. predicted role: biosynthetic, additional; domains p450
- nokM (ACN29716.1; 377 aa, - strand): probable sugar O-methyltransferase
- nokJ (ACN29717.1; 398 aa, - strand): cytochrome P450 monooxygenase. predicted role: biosynthetic, additional; domains p450
- nokL (ACN29718.1; 436 aa, - strand): N-glycosyltransferase. predicted role: biosynthetic, additional; domains MGT
- nokA (ACN29719.1; 486 aa, + strand): L-amino acid oxidase. predicted role: biosynthetic, additional; domains Pyr_redox_2
- nokB (ACN29720.1; 1031 aa, + strand): chromopyrrolic acid synthase. predicted role: biosynthetic; domains indsynth
- nokD (ACN29721.1; 525 aa, + strand): monooxygenase. predicted role: biosynthetic, additional
- nokC (ACN29722.1; 409 aa, + strand): cytochrome P450. predicted role: biosynthetic, additional; domains p450
- nokE (ACN29723.1; 962 aa, - strand): ATP-dependent transcriptional regulator. predicted role: regulatory
- ACN29724.1 (503 aa, - strand): two-component system sensor kinase. predicted role: regulatory
- ACN29725.1 (114 aa, - strand): two-component system response regulator
- ACN29726.1 (510 aa, - strand): amino acid/metabolite permease. predicted role: biosynthetic, additional
- ACN29727.1 (102 aa, - strand): putative integral membrane protein
- ACN29728.1 (544 aa, + strand): putative ABC transporter. predicted role: transport
- ACN29729.1 (601 aa, + strand): putative peptide transport system secreted peptide binding protein. predicted role: transport
- ACN29730.1 (348 aa, + strand): putative peptide transport system permease. predicted role: transport
- ACN29731.1 (315 aa, + strand): putative peptide transport permease. predicted role: transport
- ACN29732.1 (324 aa, + strand): putative ABC transporter ATP-binding protein. predicted role: transport
- ACN29733.1 (330 aa, + strand): putative peptide transport ATP-binding protein. predicted role: transport

References: PMID 19756308, doi:10.7164/antibiotics.39.1059

This cluster makes K-252a (MIBiG BGC0000814).

Compounds
- K-252a: C27H21N3O5, 467.1481 Da; SMILES C[C@@]12[C@](C[C@@H](O1)N3C4=CC=CC=C4C5=C6C(=C7C8=CC=CC=C8N2C7=C53)CNC6=O)(C(=O)OC)O; bioactivity: inhibitor at 32.9 nanomolar; database ids pubchem:3035817